Organism: Vibrio cholerae serotype O1 (strain ATCC 39315 / El Tor Inaba N16961)

Sub-pathway: L-glutamate 5-semialdehyde from L-glutamate
Step 1 of 2: Glutamate 5-kinase, gene proB (VC_2274), UniProt Q9KPT8, EC 2.7.2.11
  L-glutamate + ATP = L-glutamyl 5-phosphate + ADP [RHEA:14877]
  Location: Cytoplasm
  Function: Catalyzes the transfer of a phosphate group to glutamate to form L-glutamate 5-phosphate.
  Evidence for the pathway: by sequence model
Step 2 of 2: Gamma-glutamyl phosphate reductase, gene proA (VC_2273), UniProt Q9KPT9, EC 1.2.1.41
  L-glutamate 5-semialdehyde + phosphate + NADP(+) = L-glutamyl 5-phosphate + NADPH + H(+) [RHEA:19541]
  Location: Cytoplasm
  Function: Catalyzes the NADPH-dependent reduction of L-glutamate 5-phosphate into L-glutamate 5-semialdehyde and phosphate. The product spontaneously undergoes cyclization to form 1-pyrroline-5-carboxylate.
  Evidence for the pathway: by sequence model

Pathway: L-proline biosynthesis (amino-acid biosynthesis) in Vibrio cholerae serotype O1 (strain ATCC 39315 / El Tor Inaba N16961).
